MNXR119869: reaction in the MetaNetX namespace

Reaction: Histidyltryptophyldiketopiperazine (MNXM1100391) + 2 diphosphate (MNXM11) + 2 H(+) (MNXM1) + 2 AMP (MNXM728294) = L-histidine (MNXM1107769) + 2 ATP (MNXM3) + L-tryptophan (MNXM741553)
Mass and charge balanced.
Compounds:
- Histidyltryptophyldiketopiperazine (MNXM1100391; keggC:C22162), C17H17N5O2, charge 0, SMILES O=C1NC(CC2=CNC3=CC=CC=C23)C(=O)NC1CC1=CNC=N1
- diphosphate (MNXM11; chebi:33019), HO7P2, charge -3, SMILES [H]OP(=O)([O-])OP(=O)([O-])[O-]
- H(+) (MNXM1; mnx:PROTON), H, charge 1, SMILES [H+]
- AMP (MNXM728294; chebi:456215), C10H12N5O7P, charge -2, SMILES NC1=NC=NC2=C1N=CN2[C@@H]1O[C@H](COP(=O)([O-])[O-])[C@@H](O)[C@H]1O
- L-histidine (MNXM1107769; chebi:57595), C6H9N3O2, charge 0, SMILES [NH3+][C@@H](CC1=CNC=N1)C(=O)[O-]
- ATP (MNXM3; chebi:30616), C10H12N5O13P3, charge -4, SMILES NC1=NC=NC2=C1N=CN2[C@@H]1O[C@H](COP(=O)([O-])OP(=O)([O-])OP(=O)([O-])[O-])[C@@H](O)[C@H]1O
- L-tryptophan (MNXM741553; chebi:57912), C11H12N2O2, charge 0, SMILES [NH3+][C@@H](CC1=CNC2=C1C=CC=C2)C(=O)[O-]
EC numbers: 6.3.2

The same reaction in each source database:
- MetaCyc RXN-16124: L-tryptophan + L-histidine + 2 ATP => histidyltryptophyldiketopiperazine + 2 AMP + 2 diphosphate + 2 H+
- ModelSEED rxn42181: 2 ATP + L-Tryptophan + L-Histidine = 2 PPi + 2 AMP + 4 H+ + HTD
